Mybpc1 (MGI:MGI:1336213)
GO-CAM causal activity model. Organism: Mus musculus.

Annotated activities:
- Mybpc1 acts causally upstream of or within muscle contraction [PMID 8618961]
- Mybpc1 has structural constituent of cytoskeleton [PMID 8618961]
Other statements:
- Mybpc1 (located in cytoskeleton) [PMID 8618961]